FGF signaling pathway (D. melanogaster mesoderm cells) ( FGF signaling pathway )

Organism: Drosophila melanogaster
Source: INOH (Pathway Commons 12) MI0035553; GO: fibroblast growth factor receptor signaling pathway (GO:0008543)

References, PMID: 19189950, 15634694, 15082772, 15261649

Sub-pathways:
- ERK cascade ( FGF signaling pathway )

Steps in order:

Reaction 1: Binding
Inputs: Htl [integral component of plasma membrane] + Dof (stumps) [cytosol]
Outputs: Htl:Dof [plasma membrane]
Where:
  Htl:Dof = complex of Dof (stumps), Htl
References, PMID: 15082772, 15634694, 15863031
Leads to: step 2, step 3

Reaction 2: Binding
Inputs: Ths [extracellular region] + Htl [integral component of plasma membrane]
Outputs: Ths:Htl:Dof [plasma membrane]
Where:
  Ths:Htl:Dof = complex of Htl:Dof, Ths
References, PMID: 15075295, 15863031, 19158183, 15634694

Reaction 3: Binding
Inputs: Pyr [extracellular region] + Htl [integral component of plasma membrane]
Outputs: Pyr:Htl:Dof [plasma membrane]
Where:
  Pyr:Htl:Dof = complex of Pyr, Htl:Dof
References, PMID: 15075295, 15863031, 19158183, 15634694

Participating genes (sub-pathways included) (8): Dsor1, Raf, htl, pnt, pyr, rl, stumps, ths